Manganese
Drosophila melanogaster, Comparative Toxicogenomics Database, MeSH D008345

Effects on cell and tissue processes:
- Manganese results in increased lipid catabolic process (PMID 28284907)
- Minocycline inhibits the reaction [Manganese results in increased lipid catabolic process] (PMID 28284907)
- [mancozeb results in decreased manganese ion homeostasis] which results in increased abundance of Manganese, in Tissues (PMID 30116484)
